Relations of Homo sapiens THAP12P3 in Comparative Toxicogenomics Database, through Pathway Commons

THAP12P3 is affected by tris(2-butoxyethyl) phosphate [PMID 29024780].